Lysozyme-like protein 2 (gene LYZL2, UniProt Q7Z4W2, HMDBP10634, locus 10p11.23); also called Lysozyme-2

Organism: Homo sapiens
Type: enzyme
EC: 3.2.1.17
Location: Secreted (Probable)
General function: Involved in lysozyme activity
Specific function: Hydrolysis of (1->4)-beta-linkages between N- acetylmuramic acid and N-acetyl-D-glucosamine residues in a peptidoglycan and between N-acetyl-D-glucosamine residues in chitodextrins
Domains: Lys (PF00062)

Associated metabolites:
N-Acetyl-D-glucosamine

Gene Ontology:
Function: hydrolase activity, hydrolyzing o-glycosyl compounds; hydrolase activity, acting on glycosyl bonds; lysozyme activity; catalytic activity; hydrolase activity
Process: cell wall macromolecule catabolic process; metabolic process; catabolic process

References:
PMID 15489334, PMID 15164054, PMID 16014814